Organism: Shewanella piezotolerans WP3
Source: RegPrecise 3
Regulator type: Transcription factor
Regulation mode: repressor
Size: 19 genes in 10 operons
Method: comparative genomics reconstruction; positions are relative to the first gene's start codon

Regulated operons:
- SO0852-SO0851-SO0850. Site: AATGACATCGCTGTCACA at -164 (score 5.3). Genes: SO0852 (swp_4634): Type IV fimbrial biogenesis protein PilV; SO0851 (swp_4633): prepilin-type cleavage/methylation-like protein; SO0850 (swp_4632): Type IV fimbrial biogenesis protein PilX.
- chiA. Site: AATGACAACGCTGTCATT at -249 (score 6.4). Genes: chiA (swp_0647): Chitinase (EC 3.2.1.14).
- omp_nag-trpX. Site: CATGACAGCGTTGTCATT at -77 (score 6.2). Genes: omp_nag (swp_3712): N-acetylglucosamine-regulated TonB-dependent outer membrane receptor; trpX (swp_3711): Tryptophan halogenase.
- duf81-sapC-trpX. Site: AATGACAACGCTGTCTAA at -129 (score 5.4). Genes: duf81 (swp_3708): protein of unknown function DUF81; sapC (swp_3709): Peptide transport system permease protein sapC (TC 3.A.1.5.5); trpX (swp_3710): Tryptophan halogenase.
- cbp2. Site: TATGACAGCGTTGTCATT at -40 (score 5.9). Genes: cbp2 (swp_3933): putative chitn-binding protein, exported.
- chiA3. Site: TGTGACAGCGCTGTCAAT at -182 (score 5.2). Genes: chiA3 (swp_2992): chitodextrinase.
- pilM-mcp_nag-hex. Site: TATGACAGCGTTGTCATC at -277 (score 5.9). Genes: pilM (swp_3707): homolog of type IV pilus assembly protein PilM; mcp_nag (swp_3706): N-acetylglucosamine regulated methyl-accepting chemotaxis protein; hex (swp_3705): Beta-hexosaminidase (EC 3.2.1.52).
- nagP. Site: AATGACAGCGTTGTCTTT at -177 (score 6.1). Genes: nagP (swp_3698): N-acetylglucosamine transporter, NagP.
- nagB. Site: AATGACAGCGTTGTCATT at -91 (score 6.4). Genes: nagB (swp_4289): Glucosamine-6-phosphate deaminase (EC 3.5.99.6).
- nagK-nagA-nagX. Site: AATGACAACGCTGTCATT at -106 (score 6.4). Genes: nagK (swp_3703): N-acetylglucosamine kinase of eukaryotic type (EC 2.7.1.59); nagA (swp_3701): N-acetylglucosamine-6-phosphate deacetylase (EC 3.5.1.25); nagX (swp_3700): N-acetylglucosamine related transporter, NagX.

Regulon: NagR regulon
Biological process: N-acetylglucosamine utilization
Effector: N-acetylglucosamine
Regulator family: LacI
Regulator locus tag: swp_3713
Regulog: NagR - Shewanellaceae
